Transcription factor: Mafg (Maf bZIP transcription factor G)
Species: Mus musculus
Database: TRRUST v2
Content: regulatory links found by sentence-based text mining and checked by hand

Activated targets (1):
- Nqo1 (NAD(P)H dehydrogenase, quinone 1): PMID 16785233

Targets, direction not stated (1):
- Nrf1 (nuclear respiratory factor 1): PMID 11025215
